N(pros)-(5'-guanosyl-phosphono)-L-histidyl-[RNA ligase] (cpd43180) in ModelSEED biochemistry

Formed in:
- GTP + L-histidyl-[RNA ligase] <=> PPi + N(pros)-(5'-guanosyl-phosphono)-L-histidyl-[RNA ligase] (rxn56460)
Consumed in:
- H+ + a 3'-end 3'-phospho-ribonucleotide-RNA + N(pros)-(5'-guanosyl-phosphono)-L-histidyl-[RNA ligase] <=> a 3'-terminal ribonucleotide 3'-(5'-diphosphoguanosine)-RNA + L-histidyl-[RNA ligase] (rxn56461)